Organism: Cupriavidus pinatubonensis (strain JMP 134 / LMG 1197) (Cupriavidus necator (strain JMP 134))

Sub-pathway: CMP-3-deoxy-D-manno-octulosonate from 3-deoxy-D-manno-octulosonate and CTP
Step 1 of 1: 3-deoxy-manno-octulosonate cytidylyltransferase, gene kdsB (Reut_A0591), UniProt Q475G0, EC 2.7.7.38
  3-deoxy-alpha-D-manno-oct-2-ulosonate + CTP = CMP-3-deoxy-beta-D-manno-octulosonate + diphosphate [RHEA:23448]
  Location: Cytoplasm
  Evidence for the pathway: by sequence model

Pathway: CMP-3-deoxy-D-manno-octulosonate biosynthesis (nucleotide-sugar biosynthesis) in Cupriavidus pinatubonensis (strain JMP 134 / LMG 1197) (Cupriavidus necator (strain JMP 134)).
